Type: protein
Organism: Homo sapiens

Curated causal relations that act on it:
1. STXBP4 (Syntaxin-binding protein 4) up-regulates the activity of [this protein] by binding.
  Evidence (PMID 15753124; Cricetulus griseus, CHO cell): Akt2 phosphorylates Synip to regulate docking and fusion of GLUT4-containing vesicles. These data demonstrate that insulin activation of Akt2 specifically regulates the docking/fusion step of GLUT4-containing vesicles at the plasma membrane through the regulation of Synip phosphorylation and Synip-Syntaxin4 interaction.Thus, our data demonstrate that insulin-stimulated Akt2-dependent phosphorylation of Synip on serine residue 99 results in reduced binding interactions between Synip and Syntaxin4.

Regulated entity: STX4
Identifier: Q12846
Protein name: Syntaxin-4